RHEA:73123: isorhamnetin + S-adenosyl-L-methionine = rhamnacene + S-adenosyl-L-homocysteine + H(+)

Left side:
- isorhamnetin [isorhamnetin(1−)]: CHEBI:144055; formula C16H11O7, charge -1; SMILES COc1cc(-c2oc3cc([O-])cc(O)c3c(=O)c2O)ccc1O
- S-adenosyl-L-methionine [S-adenosyl-L-methionine zwitterion]: CHEBI:59789; formula C15H23N6O5S, charge 1; SMILES C[S+](CC[C@H]([NH3+])C(=O)[O-])C[C@H]1O[C@@H](n2cnc3c(N)ncnc32)[C@H](O)[C@@H]1O
Right side:
- rhamnacene [rhamnacene-3-olate]: CHEBI:192768; formula C17H13O7, charge -1; SMILES COc1cc(O)c2c(=O)c([O-])c(-c3ccc(O)c(OC)c3)oc2c1
- S-adenosyl-L-homocysteine [S-adenosyl-L-homocysteine zwitterion]: CHEBI:57856; formula C14H20N6O5S, charge 0; SMILES Nc1ncnc2c1ncn2[C@@H]1O[C@H](CSCC[C@H]([NH3+])C(=O)[O-])[C@@H](O)[C@H]1O
- H(+) [hydron]: CHEBI:15378; formula H, charge 1; SMILES [H+]
Reaction SMILES (left to right): COC1=C(O)C=CC(C2=C(O)C(=O)C3=C(C=C([O-])C=C3O)O2)=C1.C[S+](CC[C@H]([NH3+])C(=O)[O-])C[C@H]1O[C@@H](N2C=NC3=C2N=CN=C3N)[C@H](O)[C@@H]1O>>COC1=CC(O)=C2C(=O)C([O-])=C(C3=CC(OC)=C(O)C=C3)OC2=C1.NC1=NC=NC2=C1N=CN2[C@@H]1O[C@H](CSCC[C@H]([NH3+])C(=O)[O-])[C@@H](O)[C@H]1O.[H+]
Status: approved, chemically balanced.

Enzymes curated in Swiss-Prot (2 proteins, 1 organisms):
- Mentha piperita (Peppermint) (Mentha aquatica x Mentha spicata): OMT1B, Flavonoid 7-O-methyltransferase 1B (Q6VMW1; physiological direction left-to-right; experimental; PMID:14697269); OMT1A, Flavonoid 7-O-methyltransferase 1A (Q6VMW2; physiological direction left-to-right; experimental; PMID:14697269)

Literature: PMID:14697269
